Regulation of Sexual Commitment

Organism: Plasmodium falciparum 3D7
Source: Malaria Parasite Metabolic Pathways (MPMP)

Proteins in the map:
- GDV1: PF3D7_0935400 (gametocyte development protein 1)
- HDA2 (EC 3.5.1.98): PF3D7_1008000 (histone deacetylase 2)
- Heterochromatic ap2g: PF3D7_1222600 (AP2 domain transcription factor AP-G)
- HP1: PF3D7_1220900 (heterochromatin protein 1)

Category: Genetic Information Processing > Histones and their modifications
